Pathway figure: N-MYC regulation of DNA damage response in neuroendocrine prostate cancer: mechanistic insight and novel combination therapy approaches
Paper: N-MYC regulation of DNA damage response in neuroendocrine prostate cancer: mechanistic insight and novel combination therapy approaches. Timothy C. Thompson, et al. Oncoscience. 2018 Nov;5(11-12):273-275. PMC6326739, F1
Text mining of the figure suggests these Homo sapiens genes: AR, MYCN

Caption: Androgen deprivation therapy (ADT), AR inhibition therapy, and platinum-based chemotherapy leads to treatment-resistant, castration-resistant prostate cancer (CRPC). A subset of these cancers progress to neuroendocrine prostate cancer (NEPC), a highly metastatic disease that can exhibit small cell morphology and neuroendocrine differentiation. Zhang et al. recently demonstrated increased DNA damage response (DDR) gene expression in NEPC compared to CRPC with adenocarcinoma morphology, and further identified the MYCN-PARP-DDR pathway driven by N-MYC transcriptional regulation of PARP1, PARP2, and DDR genes []. This report links NEPC with increased DDR expression and establishes a novel N-MYC-driven molecular pathway for biomarker development and targeted therapy approaches. The MYCN-PARP-DDR signaling pathway identified in NEPC may be required to contain the deleterious effects of DNA damage that might occur prior to and during the transition from CRPC-Adeno to CRPC-Neuro.
